PEX1: pathway-derived functional interactions
Reactome functional interaction network. Organism: Homo sapiens.

- PEX1 is functionally linked, without direction, to [same complex, shared input] PEX10, PEX12, PEX13, PEX14, PEX2, PEX5, PEX7, RPS27A, UBA52, UBB, UBC, ZFAND6.
- PEX1 is functionally linked, without direction, to [same complex] PEX26, PEX6.